4-toluenecarboxylate degradation

3 reactions in ModelSEED biochemistry, ordered through shared intermediates.

1. TCCOL-RXN.c (rxn27277): NADH + O2 + H+ + Toluate => H2O + NAD + 4-carboxybenzyl alcohol. EC 1.14.99.-
2. COLCYD-RXN.c (rxn19325): NAD + 4-carboxybenzyl alcohol <=> NADH + H+ + 4-carboxybenzaldehyde. EC 1.1.1.-, 1.1.1.M5; dG'0 6.9 +/- 0.3 kcal/mol (eQuilibrator)
3. CYDTER-RXN.c (rxn19342): H2O + NAD + 4-carboxybenzaldehyde => NADH + 2 H+ + Terephthalate. EC 1.2.1.-; dG'0 -8.9 +/- 0.4 kcal/mol (eQuilibrator)

Classes: Aromatic Compound Degradation; Degradation/Utilization/Assimilation